Organism: Homo sapiens

Regulation collected from pathway and interaction resources:
- CDC27 (Cell division cycle protein 27 homolog) activates [this gene product] [BioGRID, CancerCellMap, HINT, HPRD, Lit-BM-17, NetPath, SPIKE, Wang; PMID 7736578, 9405394, 10500174, 16648845, 20360068, 21186364, 26083744, 26496610, 27120157, 27259151, 27509861, 27522463, 31455778, 32307883, 33789095, 33961781, 35271311, 37735619, 10922056, 12956947, 14657031, 16364912, 17187060, 20733055, 21043528, 22193957, 24100295, 25306918, 27114510, 9356466, 9628895, 17145710]
- CDC26 (Anaphase-promoting complex subunit CDC26) activates [this gene product] [DIP, HINT, HuRI, IntAct, Lit-BM-17, Wang; PMID 19668213, 25723520, 26083744, 26496610, 27120157, 27259151, 27509861, 27522463, 31455778, 32307883, 33789095, 33961781, 35271311, 37735619, 21988832, 25416956, 31515488, 32296183, 20360068]
- CDC23 (Cell division cycle protein 23 homolog) activates [this gene product] [CancerCellMap, HINT, HPRD, NetPath, Wang; PMID 10500174, 26083744, 26496610, 27120157, 27259151, 27509861, 27522463, 31455778, 32307883, 33789095, 33961781, 35271311, 37735619, 10318877]
- ANAPC1 (Anaphase-promoting complex subunit 1) activates [this gene product] [CancerCellMap, HINT, NetPath, Wang; PMID 10500174, 26083744, 26496610, 27120157, 27259151, 27509861, 27522463, 31455778, 32307883, 33789095, 33961781, 35271311, 37735619]
- CDK1 (Cyclin-dependent kinase 1) activates [this gene product] [ACSN, HPRD, PhosphoSite, SIGNOR, Wang, iPTMnet, phosphoELM; PMID 12124778, 15279786, 15917306, 17303408, 17660363, 18590585, 19652693, 7575488, 14657031, 16565220, 16964243, 18420821]
- ANAPC13 (Anaphase-promoting complex subunit 13) activates [this gene product] [HINT, Wang; PMID 26083744, 27120157, 27259151, 27509861, 27522463, 31455778, 32307883, 33789095, 33961781, 35271311, 37735619]
- CDC20 (Cell division cycle protein 20 homolog) activates [this gene product] [HINT, HPRD, Wang; PMID 12956947, 23007648, 26496610, 27120157, 31455778, 35271311, 12196507, 9628895]
- FBXO5 (F-box only protein 5) inhibits [this gene product] [ACSN, HINT; PMID 15279786, 17303408, 17660363, 18590585, 7575488, 16921029, 33961781, 35271311]
- ANAPC4 (Anaphase-promoting complex subunit 4) activates [this gene product] [CancerCellMap, HINT, NetPath, Wang; PMID 10500174, 12956947, 26083744, 26496610, 33961781, 35271311]
- CDC14A (Dual specificity protein phosphatase CDC14A) inhibits [this gene product] [ACSN, Wang; PMID 15279786, 17303408, 17660363, 18590585, 20144767, 7575488]
- FZR1 (Fizzy-related protein homolog) activates [this gene product] [HINT, NetPath, Wang; PMID 26083744, 27259151, 33961781, 35271311, 37735619, 10500174]
- ANAPC10 (Anaphase-promoting complex subunit 10) activates [this gene product] [CancerCellMap, HINT, HPRD, NetPath, Wang; PMID 10500174, 20360068, 26496610, 35271311, 10318877]
- ANAPC2 (Anaphase-promoting complex subunit 2) activates [this gene product] [CancerCellMap, HINT, NetPath, Wang; PMID 10500174, 26496610, 31455778, 33961781, 35271311]
- BUB1B (Mitotic checkpoint serine/threonine-protein kinase BUB1 beta) acts on [this gene product] [HINT, HPRD, PhosphoPoint, Wang; PMID 11030144, 32707033, 33961781, 35271311, 10477750]
- ANAPC5 (Anaphase-promoting complex subunit 5) activates [this gene product] [CancerCellMap, HINT, NetPath, Wang; PMID 10500174, 26496610, 33961781, 35271311]
- ANAPC7 (Anaphase-promoting complex subunit 7) activates [this gene product] [HINT, HPRD, NetPath, Wang; PMID 33961781, 35271311, 10318877, 10500174]
- PLK1 (Serine/threonine-protein kinase PLK1) activates [this gene product] [ACSN, PhosphoSite, Wang, iPTMnet, phosphoELM; PMID 18931676, 19270156, 19622404, 19686080]
- CCNB1 (G2/mitotic-specific cyclin-B1) activates [this gene product] [HINT, Wang; PMID 20080579, 22193957]
- ANAPC11 (Anaphase-promoting complex subunit 11) activates [this gene product] [HPRD, Wang; PMID 11739784]
- MAD2L1 (Mitotic spindle assembly checkpoint protein MAD2A) inhibits [this gene product] [HPRD, Wang; PMID 9628895]
- MAPK9 (Mitogen-activated protein kinase 9) acts on [this gene product] [HuRI, NetworKIN; PMID 17570479]
- Signalling regulators without a cited paper, each activates [this gene product]: ADRM1, CDC14B, CHP1, CHP2, HSPB1, IDE, PAAF1, POMP, PPP3CA, PPP3CB, PPP3CC, PPP3R1, PPP3R2, PSMA1, PSMA2, PSMA3, PSMA4, PSMA5, PSMA6, PSMA7, PSMA8, PSMB1, PSMB10, PSMB11, PSMB2, PSMB3, PSMB4, PSMB5, PSMB6, PSMB7, PSMB8, PSMB9, PSMC1, PSMC2, PSMC3, PSMC4, PSMC5, PSMC6, PSMD1, PSMD10, PSMD11, PSMD12, PSMD13, PSMD14, PSMD2, PSMD3, PSMD4, PSMD5, PSMD6, PSMD7, PSMD8, PSMD9, PSME1, PSME2, PSME3, PSME4, PSMF1, RAD23B, SEM1, SLC10A2, TRIP12, UBE3A, UBE3C, UBQLN1, UBR1, UBXN1, UCHL5 [Wang]
- Signalling regulators without a cited paper, each inhibits [this gene product]: BUB3, CCNE1, CCNE2, CDK2, MAD2L2 [Wang]
- AR (Androgen receptor) regulates transcription of [this gene product] [HTRIdb; PMID 20610535]
- RUNX1 (Runt-related transcription factor 1) regulates transcription of [this gene product] [HOCOMOCO, PAZAR, DoRothEA confidence C; PMID 20019798]
- Phosphorylation at Ser112 by CDK1 [PhosphoSite, phosphoELM]; PLK1 [PhosphoSite, phosphoELM]
- Phosphorylation at Ser559 by CDK1 [KEA; PMID 14657031, 16565220]
- Phosphorylation at Ser560 by CDK1 [HPRD, KEA, PhosphoSite, SIGNOR, phosphoELM; PMID 14657031, 16964243]
- Phosphorylation at Thr580 by CDK1 [KEA; PMID 14657031, 16565220]
- Phosphorylation at Thr581 by CDK1 [HPRD, KEA, PhosphoSite, phosphoELM; PMID 14657031, 16964243]
- Binding partners, no direction known: [this gene product] [CancerCellMap, HINT, NetPath; PMID 10500174, 19668213, 26083744, 27120157, 27259151, 27509861, 27522463, 31455778, 32307883, 33789095, 37735619]; SKIL [CancerCellMap, Cui2007, HPRD, NetPath, SPIKE, Wang; PMID 11691834]; SMAD2 [CancerCellMap, Cui2007, HPRD, NetPath, SPIKE, Wang; PMID 11691834]; SMAD3 [Cui2007, HPRD, NetPath, SPIKE, Wang; PMID 11691834]

Intercellular roles and location: intracellular
NetPath pathways: Transforming growth factor beta (TGF-beta) receptor

Target: CDC16
Identifier: Q13042
Protein name: Cell division cycle protein 16 homolog